Pathway figure: Differential regulation and effects of glycolysis induction in GM-DCs upon stimulation over time
Paper: Metabolic Control of Dendritic Cell Functions: Digesting Information. Stefanie K. Wculek, et al. Front Immunol. 2019;10:775. PMC6496459, F3
Text mining of the figure suggests these Homo sapiens genes: CD40, CD80, CD86, FAS, CCR7, MTOR, HIF1A

Caption: Differential regulation and effects of glycolysis induction in GM-DCs upon stimulation over time. Resting GM-DCs (top) display a basal metabolism with active AMPK (AMP-activated protein kinase) and fatty acids, glutamine, glycogen, and glucose being fully oxidized to generate energy by oxidative phosphorylation (OXPHOS). Upon early stimulation after 6–9 h, GM-DCs are activated and exhibit transiently enhanced OXPHOS/mitochondrial membrane potential and an increased glycolytic metabolism mainly using glucose from intracellular glycogen stores. The induction of glycolysis is predominantly driven by a TBK1-IKKε/AKT/HK-II axis and largely devoted to fatty acid synthesis (FAS). Moreover, enhanced early glycolytic activity of GM-DCs is vital for their migration and upregulation of co-stimulatory/inhibitory molecules as well as cytokines. At later time points about 18–48 h after robust stimulation, a mTOR/HIF1α/iNOS axis is activated in GM-DCs, leading to enforced glycolysis via upregulation of glucose importers such as GLUT1 and inhibition of OXPHOS via nitric oxide (NO). This fostered glycolytic activity appears crucial for the interaction of GM-DCs with T cells. Nevertheless, the sustained inhibition of OXPHOS by NO and reliance on glycolysis for energy generation can reduce the ability of GM-DCs to stimulate T cells in the long term. Glucose deprivation or mTOR inhibition can preserve metabolic flexibility and functional OXPHOS in GM-DCs, sustaining their activity at least during 72–96 h and extending their life span. AKT, protein kinase B; CCR7, C-C chemokine receptor type 7; CD, cluster of differentiation; GLUT1, glucose transporter 1; GM-DC, GM-CSF, mouse GM-CSF-induced DCs; HIF1α, hypoxia-inducible factor 1-alpha; HK-II, hexokinase II; IKKε, IkB kinase; IL, interleukin; iNOS, inducible nitric oxide synthase; MHC, major histocompatibility complex; mTOR, mammalian target of rapamycin; NADPH, nicotinamide adenine dinucleotide phosphate; PD-L1, programmed death-ligand 1, Pyr, pyruvate; PPP, pentose phosphate pathway; TBK1, TANK-binding kinase 1; TCA, Tricarboxcylic acid cycle; TNFα, tumor necrosis factor α.
